Angiotensin-2
Type: protein
Organism: Homo sapiens
Identifier: P01019-PRO_0000032458
Protein name: Angiotensinogen

Curated causal relations that act on it:
1. SMOC1 (SPARC-related modular calcium-binding protein 1) up-regulates the quantity of Angiotensin-2 (indirect).
  Evidence (PMID 30127878; Mus musculus): In conclusion, the results of the present study suggested that SMOC1 silencing suppressed the Ang II-induced myocardial fibrosis of mouse MFBs through affecting the BMP2/Smad signaling pathway.
2. ACE (Angiotensin-converting enzyme) up-regulates the quantity of Angiotensin-2 by cleavage.
  Evidence (PMID 32201502; Homo sapiens): Ang I is subsequently converted into the major RAS effector peptide Ang II or Ang (1–8), through activity of the zinc-dependent protease ACE, which hydrolyzes two amino acids from the carboxy terminus of Ang I
3. DPP3 (Dipeptidyl peptidase 3) destabilizes Angiotensin-2 by cleavage.
  Evidence (PMID 34770898; in vitro): Human dipeptidyl-peptidase III (hDPP III) is capable of specifically cleaving dipeptides from the N-terminal of small peptides with biological activity such as angiotensin II (Ang II, DRVYIHPF), and participates in blood pressure regulation, pain modulation, and the development of cancers in human biological activities. The binding of Ang II to hDPP III may lead to changes in the shape and size of subsite S1, an important catalytic site, so as to promote the decomposition of the substrate.